2-stearoylglycerol
Salmo salar, Comparative Toxicogenomics Database, MeSH C065689

Effects on cell and tissue processes:
- [Eicosapentaenoic Acid results in increased monoacylglycerol biosynthetic process] which results in increased abundance of 2-stearoylglycerol, in Hepatocytes (PMID 31536758)
